Pathway figure: Metabolomics Study Suggests the Mechanism of Different Types of Tieguanyin (Oolong) Tea in Alleviating Alzheimer’s Disease in APP/PS1 Transgenic Mice
Paper: Metabolomics Study Suggests the Mechanism of Different Types of Tieguanyin (Oolong) Tea in Alleviating Alzheimer’s Disease in APP/PS1 Transgenic Mice. Youying Tu, et al. Metabolites. 2022 May;12(5):466. PMC9142883, F7
Candidate Homo sapiens genes, from OCR of the figure and alias matching: PANCR, CTRL, CTRB1, NACA, LAT2
Candidate Mus musculus genes, from OCR of the figure and alias matching: Hc14, Ctrl, Ctrb1, oh, di, Naca, Lat2

Caption: Differential metabolites between Tgy-C and MC groups in protein digestion and absorption pathway.
